Pathway figure: Identifying Novel Actionable Targets in Colon Cancer
Paper: Identifying Novel Actionable Targets in Colon Cancer. Maria Grazia Cerrito, et al. Biomedicines. 2021 May;9(5):579. PMC8160963, F1
Possible Homo sapiens genes, matched automatically to the figure's text: APC, DCC, SMAD4, KRAS, BRAF, TP53, TGFBR2, BAX, IGF2R
Possible Mus musculus genes, matched automatically to the figure's text: Apc, Dcc, Smad4, Kras, ras, Braf, Tgfbr2, Bax, Igf2r

Caption: Schematic representation of CRC progression along the three different pathways according to the Fearon and Vogelstein model. CIN, chromosomal instability; MSI, microsatellite instability; CIMP, CpG island methylator; MMR, DNA mismatch repair; LOH, loss of heterozygosity. Independently of the pathway, a defect in the APC/beta-catenin axis marks the onset of the transformation process from normal epithelia to early adenoma. A defect along the KRAS/BRAF pathway is required to progress to intermediate adenoma. Loss or silencing of different tumor suppressor genes finally determines the progression to late adenoma and then to carcinoma. In the CIN pathway, the transition to the carcinoma stage is marked by the inactivation of the tumor-suppressor gene TP53, whose product is pivotal in regulating DNA repair, cell cycle arrest, senescence, apoptosis and metabolism in response to a variety of stress signals. Therefore, its loss contributes to drug resistance and to the propagation of damaged DNA to daughter cells, increasing the mutational load. TP53 mutation or loss of it has been reported in 50–75% of CRC cases and it is associated with the progression and outcome of sporadic CRC [,].
